Complex: AR-RBAK complex
Species: Homo sapiens
Database: CORUM
Description: The RB-associated KRAB zinc finger protein (RBAK) interacts with the androgen receptor (AR) ligand-binding-domain in a ligand-dependent manner.
Functions: nucleus; cellular response to hormone stimulus; positive regulation of DNA-templated transcription
Drugs: Using luciferase reporter gene experiments, it was shown that (the non-FDA approved drug) Metribolone (R1881) increases the activity of the AR-RBAK complex (PMID: 14664718).
Cell line: COS-7 cells
Purification: two hybrid; luminiscence technology
Reference: PMID 14664718

Subunits (2):
- AR (androgen receptor): Androgen receptor
- RBAK (RB associated KRAB zinc finger): RB-associated KRAB zinc finger protein
